Organism: Aliivibrio salmonicida (strain LFI1238) (Vibrio salmonicida (strain LFI1238))

Sub-pathway: 5-amino-6-(D-ribitylamino)uracil from GTP
Step 1 of 4: GTP cyclohydrolase-2, gene ribA (VSAL_I1787), UniProt B6ENI2, EC 3.5.4.25
  GTP + 4 H2O = 2,5-diamino-6-hydroxy-4-(5-phosphoribosylamino)-pyrimidine + formate + 2 phosphate + 3 H(+) [RHEA:23704]
  Cofactors: Zn(2+)
  Evidence for the pathway: by sequence model

Sub-pathway: riboflavin from 2-hydroxy-3-oxobutyl phosphate and 5-amino-6-(D-ribitylamino)uracil
Step 1 of 2: 6,7-dimethyl-8-ribityllumazine synthase, gene ribH (VSAL_I0925), UniProt B6EI99, EC 2.5.1.78
  (2S)-2-hydroxy-3-oxobutyl phosphate + 5-amino-6-(D-ribitylamino)uracil = 6,7-dimethyl-8-(1-D-ribityl)lumazine + phosphate + 2 H2O + H(+) [RHEA:26152]
  Function: Catalyzes the formation of 6,7-dimethyl-8-ribityllumazine by condensation of 5-amino-6-(D-ribitylamino)uracil with 3,4-dihydroxy-2-butanone 4-phosphate. This is the penultimate step in the biosynthesis of riboflavin.
  Evidence for the pathway: by sequence model

Pathway: riboflavin biosynthesis (cofactor biosynthesis) in Aliivibrio salmonicida (strain LFI1238) (Vibrio salmonicida (strain LFI1238)).
